Organism: Homo sapiens
Source: PhosphoSitePlus regulatory sites

Modified sites with a known effect (10):
- S8 phosphorylation: MPLNRTLsMSSLPGL | function: enzymatic activity, inhibited | PMID 19339242; 35793618
- S11 phosphorylation: NRTLSMSsLPGLEDW | function: enzymatic activity, inhibited | PMID 19339242; 35793618
- T278 phosphorylation: KRKPDIVtPNGLNVK | domain Glycogen_syn | function: phosphorylation | note: primes phopshorylation at S641 | PMID 34758018
- S641 phosphorylation: YRYPRPAsVPPSPSL | domain Glycogen_syn | function: enzymatic activity, inhibited; activity, inhibited | process: signaling pathway regulation | note: regulation of glycogen synthesis via R3F-PP1 signaling in astrocytoma cells | PMID 19339242; 21668450; 22510711; 29541418
- S645 phosphorylation: RPASVPPsPSLSRHS | domain Glycogen_syn | function: enzymatic activity, inhibited; activity, inhibited | process: signaling pathway regulation | note: regulation of glycogen synthesis via R3F-PP1 signaling in astrocytoma cells | PMID 19339242; 21668450; 22510711; 29541418
- S649 phosphorylation: VPPSPSLsRHSSPHQ | domain Glycogen_syn | function: activity, inhibited | PMID 22510711
- S653 phosphorylation: PSLSRHSsPHQSEDE | domain Glycogen_syn | function: activity, inhibited | PMID 22510711
- S657 phosphorylation: RHSSPHQsEDEEDPR | domain Glycogen_syn | function: activity, inhibited | PMID 22510711
- S723 phosphorylation: SSSLSTPsEPLSPTS | function: phosphorylation | note: primes phopshorylation at S641 | PMID 34758018
- S727 phosphorylation: STPSEPLsPTSSLGE | function: phosphorylation | note: primes phopshorylation at S641 | PMID 34758018

Protein: GYS1 (glycogen synthase 1)
Protein type: Carbohydrate Metabolism - starch and sucrose; EC 2.4.1.11; Transferase
UniProt: P13807
